Organism: Mus musculus
Source: miRTarBase
Content: experimentally tested microRNA to target interactions; genes are those of the organism named

Weak evidence from HITS-CLIP聽, PMID 24038734 (2):
Tnfrsf10b Vmp1

microRNA: hsa-miR-3161
